# Oxymetazoline and tetracaine
KEGG drug D11554
Also called: Kovanaze (TN)

## Properties
  Component: (Oxymetazoline hydrochloride | Oxymetazoline), (Tetracaine hydrochloride | Tetracaine)

## Efficacy
  Anesthetic (local)

## Comment
  Product: D11554<US>

## Cross-references
  PubChem: 384585530
